Cav1.1 voltage-gated calcium channel complex, CACNA2D3-CACNB1-CACNG1 variant
Organism: Homo sapiens
Complex Portal accession: CPX-8762
Also called: Cav1.1 L‐type channel complex; Skeletal muscle dihydropyridin receptor complex; Skeletal muscle VGCC complex
Assembly: Heteropentamer

Voltage‐gated calcium channel which reacts to membrane depolarization by opening to allow Ca2+ to move down an electrochemical gradient. The L-type, high voltage-activated Cav1.1 channel is responsible for the excitation-contraction coupling that causes contraction of skeletal muscles in response to changes in membrane potential, relaying an excitatory depolarization in the T-tubular membrane to the calcium release channel in the sarcoplasmic membrane. The action potential-induced conformational changes of the complex activates the type 1 ryanodine receptor ( [RyR1: CPX-3135, RyR3: CPX-3162]), which releases Ca2+ from the sarcoplasmic reticulum, triggering muscle contraction.

Properties: The transmembrane regions of the alpha1 subunits all share the canonical voltage-gated ion channel fold, consisting of four homologous repeats, each containing six transmembrane helices (S1-S6), are interwoven in a domain-swapped manner. The four sets of S5 and S6 segments enclose the central pore domain, which is responsible for the selective Ca2+ permeation. The S1-S4 segments in each repeat constitute the voltage sensing domains that undergo conformational shifts in response to membrane potential changes, transmitting the electric signals to pore gating. Beta subunits bind via their guanylate kinase domain to the alpha1 subunit, increasing folding of the channels and protecting the channels from endoplasmic reticulum (ER)‐associated proteasomal degradation. The alpha2delta subunit produces an additional increase in current density

Gene Ontology: L-type voltage-gated calcium channel complex (GO:1990454); T-tubule (GO:0030315); positive regulation of muscle contraction (GO:0045933); calcium ion transmembrane transport (GO:0070588); voltage-gated calcium channel activity (GO:0005245); calcium ion binding (GO:0005509)

Components:
CACNB1 (Voltage-dependent L-type calcium channel subunit beta-1, UniProt Q02641), 1 copy
CACNG1 (Voltage-dependent calcium channel gamma-1 subunit, UniProt Q06432), 1 copy
CACNA1S (Voltage-dependent L-type calcium channel subunit alpha-1S, UniProt Q13698), 1 copy
CACNA2D3 processed chain (Voltage-dependent calcium channel subunit alpha-2/delta-3, UniProt Q8IZS8-PRO_0000304647), 1 copy
CACNA2D3 processed chain (Voltage-dependent calcium channel subunit alpha-2/delta-3, UniProt Q8IZS8-PRO_0000304648), 1 copy

Disease: Malignant hyperthermia (MH) is a pharmacogenetic disorder of skeletal muscle that presents as a hypermetabolic response to potent volatile anesthetic gases such as halothane, sevoflurane, desflurane and the depolarizing muscle relaxant succinylcholine, and rarely in humans, to stresses such as vigorous exercise and heat. The classic signs of MH include marked hyperthermia, tachycardia, tachypnea, increased carbon dioxide production, increased oxygen consumption, acidosis, muscle rigidity and rhabdomyolysis, all of which are related to a hypermetabolic response. In humans, the syndrome is inherited in autosomal dominant pattern [Orphanet:423].; Hypokalemic periodic paralysis (hypoPP) is characterised by episodes of muscle paralysis lasting from a few to 24-48 hours and associated with a fall in blood potassium levels. Prevalence is estimated at around 1 in 100,000. The paralysis most often affects the four limbs, thus resulting in tetraplegia. Principle triggering factors include meals rich in carbohydrates and rest after exercise. Around 70% of cases are associated with mutations in the muscle calcium channel gene CACNA1S [MONDO:0008223].
Rhea reactions: RHEA:29671
Evidence: biological system reconstruction evidence based on orthology evidence used in manual assertion (ECO:0005544)
References: PMID 15111104, PMID 26680202, PMID 27273705, PMID 16382099